Pathway figure: Inflammasomes and Intestinal Tumorigenesis
Paper: Inflammasomes and Intestinal Tumorigenesis. Md. Hasan Zaki, et al. Drug Discov Today Dis Mech. ;8(3-4):e71-e78. PMC3388509, F2
Possible Homo sapiens genes, matched automatically to the figure's text: STAT1, STAT3, MT-CO2

Caption: Damage of the gut epithelial layer leads to invasion of commensal bacteria into submucosa and lamina propria, and rapid activation of inflammasome complex in the epithelial cells and macrophages. Inflammasomes activate proinflammatory cytokines IL-1β and IL-18 as an early response of injury and inflammation. These two cytokines, particularly IL-18, play regulating roles in colitis and colorectal tumorigenesis depending on their concentration and context of the disease. In general, IL-18 protects colitis by inducing proliferation of epithelial cells to repair the damaged epithelia during acute colitis and inhibits tumorigeneis by activating STAT1 antitumor signaling pathway. Defects in IL-18 production leads to increased epithelial barrier permeability and hyperproduction of other proinflammatory cytokines including IL-6, TNF-α, chemokines KC, MIP2, eotaxin, and tumor promoting factors COX2, reactive oxygen species (ROS), reactive nitrogen species (RNS) and matrix metaloprotineases (MMPs). Although cytokines, chemkines, ROS and RNS exerts antimicrobial and healing functions, they also contribute to chronic inflammation and neoplastic transformation of epithelial cells.
